Possible Homo sapiens genes, matched automatically to the figure's text: TNF, CASP9, BAX, MYC, IL1B, CASP3, CASP8, RELA, PTGS2, PRKCA, FASLG, CALM1, STAT3, PRKACA, CDKN1A, CCND1, FOXO1

Caption: Gene Ontology and Kyoto Encyclopedia of Genes and Genomes analysis. A: Gene Ontology enrichment analysis; B: Kyoto Encyclopedia of Genes and Genomes pathway enrichment analysis; C: Enriched core genes in the AGE-RAGE signaling pathway; D: Correlation between AGE-RAGE signaling pathway and apoptosis
Paper: Potential application of Nardostachyos Radix et Rhizoma-Rhubarb for the treatment of diabetic kidney disease based on network pharmacology and cell culture experimental verification. Meng-Ying Che, et al. World J Diabetes. 2024 Mar 15;15(3). PMC10999050, F3
Pathway figure: Gene Ontology and Kyoto Encyclopedia of Genes and Genomes analysis
